MNXR199922: protein adenylyltransferase

Reaction: diphosphate + a [protein]-O-(5'-adenylyl)-L-threonine = ATP + L-threonine residue
Mass and charge balanced.
EC numbers: 2.7.7.108 (protein adenylyltransferase)

The same reaction in each source database:
- MetaCyc RXN-23255: a [protein]-L-threonine + ATP => a [protein]-O-(5'-adenylyl)-L-threonine + diphosphate
